Pentose phosphate pathway in Escherichia coli W
Subsystem of iEC1364_W, a genome-scale metabolic model of Escherichia coli W. It holds 12 reactions and 15 genes.
The model file names no subsystems; reactions are grouped by the subsystem or pathway that their identifiers have in BiGG, VMH, KEGG or MetaCyc, so a group may be only a fragment of its pathway.

reaction | equation | compartment | EC | gene rule | PMID
Glucose 6-phosphate dehydrogenase | D-Glucose 6-phosphate + NADP+ <=> 6-phospho-D-glucono-1,5-lactone + H+ + NADPH | cytosol | 1.1.1.363, 1.1.1.49 | zwf [ECW_m2026] | -
6-phosphogluconolactonase | 6-phospho-D-glucono-1,5-lactone + H2O => 6-Phospho-D-gluconate + H+ | cytosol | 3.1.1.31 | pgl [ECW_m0822] | -
6-phosphogluconate dehydratase | 6-Phospho-D-gluconate => 2-Dehydro-3-deoxy-D-gluconate 6-phosphate + H2O | cytosol | 4.2.1.12 | edd [ECW_m2025] | -
2-dehydro-3-deoxy-phosphogluconate aldolase | 2-Dehydro-3-deoxy-D-gluconate 6-phosphate => Glyceraldehyde 3-phosphate + Pyruvate | cytosol | 4.1.2.14, 4.1.2.55 | eda [ECW_m2024] | -
Transketolase | Alpha-D-Ribose 5-phosphate + D-Xylulose 5-phosphate <=> Glyceraldehyde 3-phosphate + Sedoheptulose 7-phosphate | cytosol | 2.2.1.1 | tktA [ECW_m3194] or tktB [ECW_m2684] | -
Transketolase | D-Erythrose 4-phosphate + D-Xylulose 5-phosphate <=> D-Fructose 6-phosphate + Glyceraldehyde 3-phosphate | cytosol | 2.2.1.1 | tktA [ECW_m3194] or tktB [ECW_m2684] | -
Transaldolase | Glyceraldehyde 3-phosphate + Sedoheptulose 7-phosphate <=> D-Erythrose 4-phosphate + D-Fructose 6-phosphate | cytosol | 2.2.1.2 | talA [ECW_m2683] or talB [ECW_m0009] | -
Sedoheptulose 1,7-bisphosphate D-glyceraldehyde-3-phosphate-lyase | Sedoheptulose 1,7-bisphosphate <=> Dihydroxyacetone phosphate + D-Erythrose 4-phosphate | cytosol | 4.1.2.13 | fbaA [ECW_m3180] | -
Phosphofructokinase (s7p) | ATP + Sedoheptulose 7-phosphate => ADP + H+ + Sedoheptulose 1,7-bisphosphate | cytosol | 2.7.1.11 | pfkA [ECW_m4268] | -
Phosphogluconate dehydrogenase | 6-Phospho-D-gluconate + NADP+ => CO2 + NADPH + D-Ribulose 5-phosphate | cytosol | 1.1.1.44, 1.1.1.351 | gnd [ECW_m2189] | -
Ribulose 5-phosphate 3-epimerase | D-Ribulose 5-phosphate <=> D-Xylulose 5-phosphate | cytosol | 5.1.3.1 | Deleted [deleted] or rpe [ECW_m3641] | -
Ribose-5-phosphate isomerase | Alpha-D-Ribose 5-phosphate <=> D-Ribulose 5-phosphate | cytosol | 5.3.1.6 | rpiA [ECW_m3169] or rpiB [ECW_m4451] | -

Genes: eda, edd, fbaA, zwf, gnd, pfkA, pgl, Deleted, rpe, rpiA, rpiB, tktA, tktB, talA, talB